2-oxoglutarate decarboxylation to succinyl-CoA

Organism: Arabidopsis thaliana
Source: AraCyc 15.0

Reaction steps:
1. 2-oxoglutarate + a [2-oxoglutarate dehydrogenase E2 protein] N6-lipoyl-L-lysine + H+ => a [2-oxoglutarate dehydrogenase E2 protein] N6-S-succinyldihydrolipoyl-L-lysine + CO2 (EC 1.2.4.2; 2OXOGLUTDECARB-RXN)
   enzyme: oxoglutarate dehydrogenase (succinyl-transferring), encoded by AT5G65750.1, AT3G55410.1; evidence: computational
   follows step 3
2. coenzyme A + a [2-oxoglutarate dehydrogenase E2 protein] N6-S-succinyldihydrolipoyl-L-lysine <=> succinyl-CoA + a [2-oxoglutarate dehydrogenase E2 protein] N6-dihydrolipoyl-L-lysine (EC 2.3.1.61; RXN0-1147)
   enzyme: dihydrolipoyllysine-residue succinyltransferase, encoded by AT5G55070.1, AT4G26910.1; evidence: computational
3. a [2-oxoglutarate dehydrogenase E2 protein] N6-dihydrolipoyl-L-lysine + NAD+ => a [2-oxoglutarate dehydrogenase E2 protein] N6-lipoyl-L-lysine + NADH + H+ (EC 1.8.1.4; RXN-7716)
   no enzyme is linked to this step in the database

Genes (8): AT5G65750, AT3G55410, AT5G55070, AT4G26910, AT4G16155, LPD1, mtLPD1, mtLPD2

Identifier: PWY-5084
Synonyms: 2-ketoglutarate dehydrogenase complex; 2-oxoglutarate dehydrogenase complex; 2-keto glutarate dehydrogenase complex
Pathway class: Respiration
Evidence: author statement

Summary:
General Background

2-oxo acid dehydrogenase complexes convert 2-oxo acids to the corresponding acyl-CoA derivatives and produce NADH and CO2 in an irreversible reaction. Five members of this family are known at present, including the pyruvate dehydrogenase complex (PDHC), the 2-oxoglutarate dehydrogenase complex (OGDHC - this pathway), the branched-chain α-keto acid dehydrogenase complex (BCDHC), the glycine cleavage complex (GDHC), and the acetoin dehydrogenase complex (ADHC). They all function at strategic points in (usually aerobic) catabolic pathways and are subject to stringent control [PMID 9655933].

With the exception of GDHC, the 2-oxo acid dehydrogenase complexes share a common structure. They consist of three main components, namely a 2-oxo acid dehydrogenase (E1), a dihydrolipoamide acyltransferase (E2), and dihydrolipoamide dehydrogenase (E3). In Gram-positive bacteria and mitochondria, the E1 component is a heterodimer composed of two subunits, while in Gram-negative bacteria it is made of a single type of subunit.

In all cases described so far, many copies of each subunit assemble to form the full complex. For example, the Escherichia coli pyruvate dehydrogenase comprises 24, 24, and 12 units of the E1, E2, and E3 components, respectively. The core of the complex is made of either 24 (Gram-negative bacteria) or 60 (mitochondria) E2 units, which contain the lipoyl active site in the form of lipoyllysine, as well as binding sites for the other two subunits. E1, which contains a thiamine diphosphate cofactor, catalyzes the binding of the 2-oxo acid to the lipoyl group of E2, which then transfers an acyl group (the nature of the acyl group depends on the particular enzyme) to coenzyme A, forming an acyl-CoA. During this transfer, the lipoyl group is reduced to dihydrolipoyl. E3 then transfers the protons to NAD, forming NADH and restoring the dihydrolipoyllysine group back to lipoyllysine.

Cryoelectron microscopy of PDHC from Geobacillus stearothermophilus [PMID 12411477] and ox kidney [PMID 11752427] has revealed that the E2 inner core is surrounded by an outer shell of E1 and E3 components, with the lipoyl domains confined to the annular space between them where they must make successive journeys between the three types of active sites (E1-E3), which are physically far apart [PMID 12795594].

About This Pathway

The pathway illustrated here presents the reactions catalyzed by the 2-oxoglutarate dehydrogenase complex, a key enzyme of the TCA cycle I (prokaryotic). These reactions can be summarized by the general reaction

2-oxoglutarate + coenzyme A + NAD+ => succinyl-CoA + CO2 + NADH

which is the form commonly found in the TCA cycle.
